# E2F5
Type: protein
Organism: Homo sapiens
Identifier: Q15329
Protein name: Transcription factor E2F5

Targets:
E2F5 up-regulates the activity of CBP/p300 (complex) by binding. PMID 10783242
E2F5 represses the expression of CBX5 by transcriptional regulation. PMID 21374739